MIR2681 (Homo sapiens): relations recorded in Comparative Toxicogenomics Database

MIR2681 is affected by chromium(6+) [PMID 35101437]; paraquat [PMID 28619522].